TMEM198B (Homo sapiens): relations recorded in Comparative Toxicogenomics Database
Gene-to-gene relations here were derived automatically, often by joining two papers through a shared chemical. They need not mean that one gene acts on the other.

TMEM198B has its expression controlled by INS [PMID 28628672].
TMEM198B is affected by (+)-catechin [PMID 24763279]; 3-isobutyl-1-methyl-7H-xanthine [PMID 28628672]; 4,4'-sulfonyldiphenol [PMID 28628672]; N,N-diethyl-m-toluamide [PMID 28991164]; acrylamide [PMID 32763439]; bisphenol A [PMID 29275510]; cisplatin [PMID 27392435]; dexamethasone [PMID 28628672]; dicrotophos [PMID 28302478]; fipronil [PMID 28991164]; indometacin [PMID 28628672]; leflunomide [PMID 28988120]; paracetamol [PMID 29067470, 33387578]; valproic acid [PMID 25979313].